Map: Nucleotide excision repair
KEGG network variation map nt06502, Homo sapiens
Category: Pathway view; Replication and repair

Members:
* Global genome NER (N01425): (CRL4+DDB2) == (XPC+RAD23A,RAD23B+CETN2) -> (XPC+CETN2) == (ERCC3+ERCC2) == (GTF2H) == (CAK)
* Transcription-coupled NER (N01430): (POLR2+UVSSA) == (ERCC6+ERCC8+CRL4) -> (POLR2+UVSSA+ERCC6+ERCC8+CRL4) == (ERCC3+ERCC2) == (GTF2H) == (CAK)
* Core NER reaction (N01431): (ERCC3+ERCC2+GTF2H) == ERCC5 == XPA == RPA -> (ERCC1+ERCC4) == XPA == RPA == ERCC5 -> PCNA == POLD,POLE,POLK,POLH -> LIG1,(LIG3+XRCC1)

Diseases:
* Disorders of nucleotide excision repair (H00403)

Cross-references:
* PATH: hsa03420
